POLR1A (polymerase (RNA) I polypeptide A, 194kDa)
Signalling relations curated in SPIKE. Organism: Homo sapiens.

Member of: RNA Polymerase I (complex); RNA Polymerase I Holoenzyme (Human) (complex)
Upstream: ATM regulates (effect not stated) POLR1A by phosphorylation [Matsuoka 2007, PMID 17525332]
Interacts with: POLR1B (Y2H) [PMID 17145710]; NFKBIB (Y2H) [PMID 14743216, 17145710]; DBP [PMID 15140983]; NOLC1 (IP) [PMID 10567578]